FGF4 (fibroblast growth factor 4)
Signalling relations curated in SPIKE. Organism: Homo sapiens.

- Member of: FGF (family)
- Upstream: Oct3/4-Sox2 activates (+) FGF4 by transcription regulation [Yuan 1995, PMID 7590241]